AMP biosynthesis via salvage pathway in Clostridium botulinum (strain Loch Maree / Type A3)

Class: Purine metabolism

Sub-pathway: AMP from ADP
Step 1 of 1: Adenylate kinase, gene adk (CLK_2903), UniProt B1KSK4, EC 2.7.4.3
  AMP + ATP = 2 ADP [RHEA:12973]
  Location: Cytoplasm
  Function: Catalyzes the reversible transfer of the terminal phosphate group between ATP and AMP. Plays an important role in cellular energy homeostasis and in adenine nucleotide metabolism.
  Evidence for the pathway: by sequence model

Sub-pathway: AMP from adenine
Step 1 of 1: Adenine phosphoribosyltransferase, gene apt (CLK_2453), UniProt B1L0A2, EC 2.4.2.7
  AMP + diphosphate = 5-phospho-alpha-D-ribose 1-diphosphate + adenine [RHEA:16609]
  Location: Cytoplasm
  Evidence for the pathway: by sequence model
